Relations of Homo sapiens BVES-AS1 in Comparative Toxicogenomics Database, through Pathway Commons

BVES-AS1 is affected by entinostat [PMID 27188386]; sunitinib [PMID 31533062].